Organism: Homo sapiens
Source: Ramilowski location, location

Members (39):
ACTN1, ARAP3, ARHGEF26, ARHGEF7, BAIAP2, C2CD5, CD2AP, CDK6, CLIP1, COBL, CTTN, CYFIP1, DBNL, FGD1, ITGB1, ITGB1BP1, KIF18A, KLHL2, KLHL41, MTM1, MYO10, NHERF1, NME2, PALLD, PARD6A, PIP5K1A, PLCG1, PODXL, PSD, PTK6, RAB22A, RAB5A, RINL, ROCK1, SAMSN1, SNX5, SNX9, VIL1, WIPF1

Category: ruffle